Prom1: innate immunity interactions
Curated in InnateDB. Organism: Mus musculus.

- Sox2 physically associates with Prom1 gene (physical association; Prom1 DNA). chromatin immunoprecipitation assay, squamous epithelial cell, squamous cell carcinoma cell, PMID 24909994